EC 1.2.3.3: pyruvate oxidase (BRENDA) (part 1 of 2)
Synonyms: acetyl phosphate-producing pyruvate oxidase, phosphate-dependent pyruvate oxidase, POX, POX-2, poxB, PoxF, PyOD, PyrOx, pyruvate oxidase, pyruvate:oxygen-2-oxidoreductase (phosphorylating), pyruvic oxidase, SpxB, SpxB protein
KEGG pathways: Pyruvate metabolism

Protein:
- Lactiplantibacillus plantarum, Pediococcus sp., Streptococcus sanguinis, Escherichia coli, Lactiplantibacillus plantarum Lp80, Aerococcus viridans, Escherichia coli MG1655, Lactococcus lactis, Streptococcus pyogenes, Escherichia coli JM101, Escherichia coli PB11, Escherichia coli PB12, Staphylococcus aureus, Staphylococcus aureus UAMS-1, Aerococcus sp., Streptococcus pneumoniae, Streptococcus pneumoniae GTC13809, Streptococcus sanguinis SK36, Streptococcus cristatus, Lactobacillus johnsonii, Lactobacillus johnsonii NCC 533, Streptococcus infantis, Streptococcus oralis, Streptococcus oralis J22, Streptococcus oralis MC3-1, Streptococcus parasanguinis, Streptococcus sanguinis 133-79, Lactobacillus delbrueckii, Lactobacillus delbrueckii STYM1, Aerococcus viridans ATCC 10400 [Muller 1993, Tittmann 2000, BRENDA reference 390430, Ikebukuro 1996, Muller 1994, Carlsson 1985, Sedewitz 1984a, Sedewitz 1984b, Tomar 2003, Wille 2003, Chang 2004, Lorquet 2004, Goffin 2006, Kwan 2005, Tittmann 2005, Dittrich 2005, Schreiner 2005, Flores 2005, Patton 2005, Weidner 2008, Akyilmaz 2008, Taniai 2008, Gilbert 2009, Chen 2011, Zhu 2010]
- further papers [Liu 2012, Schroeder-Tittmann 2013, Xu 2011, Hertzberger 2013, Meyer 2012, Chan 2017, Sumioka 2017, Zhu 2014, Echlin 2016, Cornacchione 2019, Cornacchione 2020, Malik 2019, Zhang 2019, Lu 2018, Liang 2018, Malik 2020, Lu 2019]
- analysis of a pyruvate oxidase deficient mutant, that fails to attach to human endothelial and type II lung cells and to nasopharyngeal cell receptor; Streptococcus pneumoniae [Spellerberg 1996]
- serotype 2; Streptococcus pneumoniae [Benisty 2010]
- strains BW25113 and JW0855; Escherichia coli [Li 2007]
- A0A1X1KGZ0; Streptococcus mitis, Streptococcus mitis NCTC 12261 [Zhu 2014]
- A9X9K8; Aerococcus viridans [Juan 2007]
- A9X9K8 (strain ATCC10400); Aerococcus viridans, Aerococcus viridans ATCC 10400 [Zhao 2008]
- F9M3T8; Streptococcus sanguinis, Streptococcus sanguinis SK36 [Li 2016, Zhu 2014]
- pox5 (P37063); Lactiplantibacillus plantarum [Wille 2005, Tittmann 2009]
- spxB (A8AV01); Streptococcus gordonii, Streptococcus gordonii V288 [Zhu 2014]
- spxB (Q54970); Streptococcus pneumoniae [Bryant 2016]

Natural substrates and products:
- no activity with L-lactare, phosphoenolpyruvate, very low activity with 2-oxobutyrate and oxaloacetate; Aerococcus sp. [Zhu 2010]
- predominant role in the control of acetate production under aerobic conditions; Lactiplantibacillus plantarum, Lactiplantibacillus plantarum Lp80 [Lorquet 2004]
- 2 pyruvate + phosphate + 2 O2 + H2O -> acetate + acetyl phosphate + 2 CO2 + 2 H2O2; Escherichia coli, Escherichia coli JM101, Escherichia coli PB12, Escherichia coli PB11 [Flores 2005]
- pyruvate + H2O -> acetate + CO2; Escherichia coli, Escherichia coli JM101, Escherichia coli PB12, Escherichia coli PB11, Staphylococcus aureus, Staphylococcus aureus UAMS-1 [Flores 2005, Patton 2005]
- pyruvate + phosphate + O2 + H2O -> acetyl phosphate + CO2 + H2O2; Lactiplantibacillus plantarum, Pediococcus sp., Streptococcus sanguinis, Streptococcus sanguinis SK36 [Muller 1993, Ikebukuro 1996, Muller 1994, Carlsson 1985, Sedewitz 1984b, Chen 2011]
- pyruvate + phosphate + O2 + H2O -> acetyl phosphate + CO2 + H2O2 (contribution to attachment to glycoconjugates of nasopharyngeal cell receptor, type II lung cells and human endothelial cells); Streptococcus pneumoniae [Spellerberg 1996]
- pyruvate + phosphate + O2 + H2O -> acetyl phosphate + CO2 + H2O2 (involved in lactate metabolism); Lactiplantibacillus plantarum [Sedewitz 1984a]
- pyruvate + phosphate + O2 + H2O => acetyl phosphate + CO2 + H2O2 (5 step catalytic reaction); Lactiplantibacillus plantarum [BRENDA reference 390430]
- pyruvate + phosphate + O2 + H2O => acetyl phosphate + CO2 + H2O2 (specifically favors phosphorylysis rather than hydrolysis, decarboxylation step not rate-limiting); Lactiplantibacillus plantarum [Tittmann 2000]
- pyruvate + phosphate + O2 -> acetyl phosphate + CO2 + H2O2; Lactiplantibacillus plantarum, Lactiplantibacillus plantarum Lp80, Escherichia coli, Escherichia coli MG1655, Lactococcus lactis, Streptococcus pyogenes, Streptococcus cristatus, Streptococcus pneumoniae, Aerococcus sp., Streptococcus sanguinis, Streptococcus sanguinis SK36, Streptococcus oralis, Streptococcus gordonii, Streptococcus parasanguinis, Streptococcus infantis, Streptococcus mitis, Streptococcus sanguinis 133-79, Streptococcus gordonii V288, Streptococcus mitis NCTC 12261, Streptococcus oralis J22, Streptococcus oralis MC3-1 [Lorquet 2004, Goffin 2006, Dittrich 2005, Schreiner 2005, Liu 2012, Schroeder-Tittmann 2013, Bryant 2016, Chan 2017, Li 2016, Sumioka 2017, Zhu 2014, Echlin 2016]
- pyruvate + phosphate + O2 -> acetyl phosphate + CO2 + H2O2 (preferred substrate); Aerococcus sp. [Zhu 2010]
- pyruvate + phosphate + O2 <=> acetyl phosphate + CO2 + H2O2; Escherichia coli [Xu 2011]

Substrates and products:
- cell membrane-associated electron transport system, which includes both ubiquinone-6 and cytochrome b, is the natural electron acceptor for the reduced enzyme and oxygen is the terminal electron acceptor of this system; Aerococcus sp. [Akyilmaz 2008]
- acetaldehyde + phosphate + O2 + H2O -> ? + H2O2 (15% of the activity compared to pyruvate as substrate); Lactiplantibacillus plantarum [Sedewitz 1984b]
- alpha-ketobutyrate + phosphate + O2 + H2O -> ? + H2O2 (very low activity); Lactiplantibacillus plantarum [Sedewitz 1984b]
- methylglyoxal + phosphate + O2 + H2O -> ? + H2O2 (20% of the activity compared to pyruvate as substrate); Lactiplantibacillus plantarum [Sedewitz 1984b]
- pyruvate + arsenate + O2 + H2O -> acetyl arsenate + CO2 + H2O2 (can replace phosphate, 25% higher activity compared to phosphate as cosubstrate); Lactiplantibacillus plantarum [Sedewitz 1984b]
- pyruvate + H2O -> acetate + CO2; Escherichia coli [Li 2007]
- pyruvate + phosphate + 2,6-dichlorophenolindophenol + H2O -> acetyl phosphate + CO2 + reduced 2,6-dichlorophenolindophenol + H2O2; Lactiplantibacillus plantarum [BRENDA reference 390430]
- pyruvate + phosphate + 2,6-dichlorophenolindophenol + H2O -> acetyl phosphate + CO2 + reduced 2,6-dichlorophenolindophenol + H2O2 (36% of the activity compared to oxygen as electron acceptor); Lactiplantibacillus plantarum [Sedewitz 1984b]
- pyruvate + phosphate + 2,6-dichlorophenolindophenol + H2O -> acetyl phosphate + CO2 + reduced 2,6-dichlorophenolindophenol + H2O2 (artificial electron acceptor 2,6-dichlorophenolindophenol reacts with the carbanion of the enzyme-bound intermediate hydroxyethyl-thiamine diphosphate); Lactiplantibacillus plantarum [Tittmann 2000]
- pyruvate + phosphate + ferricyanide + H2O -> acetyl phosphate + ferrocyanide + H2O2; Escherichia coli [Chang 2004, Weidner 2008]
- pyruvate + phosphate + ferricyanide + H2O -> acetyl phosphate + ferrocyanide + H2O2 (65% of the activity compared to oxygen as electron acceptor); Lactiplantibacillus plantarum [Sedewitz 1984b]
- pyruvate + phosphate + O2 + H2O -> acetyl phosphate + CO2 + H2O2; Lactiplantibacillus plantarum, Aerococcus sp., Aerococcus viridans, Streptococcus pneumoniae [Tittmann 2005, Wille 2005, Akyilmaz 2008, Gilbert 2009, Benisty 2010, Tittmann 2009]
- pyruvate + phosphate + O2 + H2O => acetyl phosphate + CO2 + H2O2 (5step catalytic reaction); Lactiplantibacillus plantarum [BRENDA reference 390430]
- pyruvate + phosphate + O2 -> acetyl phosphate + CO2 + H2O2; Lactiplantibacillus plantarum, Aerococcus viridans, Aerococcus sp., Streptococcus pneumoniae, Streptococcus pneumoniae GTC13809, Lactobacillus delbrueckii, Lactobacillus delbrueckii STYM1 [Wille 2003, Juan 2007, Akyilmaz 2008, Taniai 2008, Cornacchione 2020]
- pyruvate + phosphate + O2 -> acetyl phosphate + CO2 + H2O2 (enzyme is immobilized by a nafion matrix and covered by a poly carbamoyl sulfonate hydrogel on an electrode); Aerococcus viridans [Kwan 2005]
- pyruvate + phosphate + O2 <=> acetyl phosphate + CO2 + H2O2; Lactiplantibacillus plantarum [Tittmann 2005]
- pyruvate + phosphate + O2 => acetyl phosphate + CO2 + H2O2 (reduction of enzyme by its substrate, pyruvate, in the absence of oxygen); Lactiplantibacillus plantarum [Tittmann 2000]

Cofactors:
- FAD; Lactiplantibacillus plantarum, Pediococcus sp., Streptococcus pneumoniae, Streptococcus sanguinis, Aerococcus viridans, Escherichia coli, Aerococcus sp., Lactobacillus delbrueckii [Muller 1993, Ikebukuro 1996, Spellerberg 1996, Muller 1994, Carlsson 1985, Tittmann 2005, Juan 2007, Weidner 2008, Akyilmaz 2008, Benisty 2010, Chen 2011, Zhu 2010, Meyer 2012, Cornacchione 2020]
- FAD (binding of FAD in a monophasic, pseudo first order process); Lactiplantibacillus plantarum [BRENDA reference 390430]
- FAD (bound to V265); Lactiplantibacillus plantarum [Wille 2003, Wille 2005]
- FAD (dependent on); Lactiplantibacillus plantarum [Tittmann 2009]
- FAD (essential for enzyme function, optimum concentration 0.1 mM); Aerococcus viridans [Gilbert 2009]
- FAD (important in stabilization of enzyme, irreversible removal during pressure-induced dissociation of enzyme); Escherichia coli [Chang 2004]
- FAD (reduction of FAD via a two-step single-electron transfer); Lactiplantibacillus plantarum [Tittmann 2000]
- FAD (tightly bound); Lactiplantibacillus plantarum [Sedewitz 1984b]
- thiamine diphosphate; Lactiplantibacillus plantarum, Pediococcus sp., Streptococcus pneumoniae, Streptococcus sanguinis, Aerococcus viridans, Aerococcus sp. [Muller 1993, Tittmann 2000, Ikebukuro 1996, Spellerberg 1996, Muller 1994, Carlsson 1985, Tittmann 2005, Wille 2005, Juan 2007, Akyilmaz 2008, Chen 2011, Zhu 2010]
- thiamine diphosphate (PyOd binds one thiamine diphosphate per subunit in the presence of Mg2+, optimum concentration 1 mM); Aerococcus viridans [Gilbert 2009]
- thiamine diphosphate (dependent on); Lactiplantibacillus plantarum [Tittmann 2009]
- thiamine diphosphate (indirect activation by FAD that is mediated by the protein moiety); Lactiplantibacillus plantarum [BRENDA reference 390430]
- thiamine diphosphate (tightly bound); Lactiplantibacillus plantarum [Sedewitz 1984b]

Metals and ions:
- Mg2+; Lactiplantibacillus plantarum [Muller 1993, Muller 1994]
- Mg2+ (PyOd binds one thiamine diphosphate per subunit in the presence of Mg2+, optimum concentration 10 mM); Aerococcus viridans [Gilbert 2009]
- Mg2+ (activation of oxygen uptake in intact cells at 10 mM); Streptococcus sanguinis [Carlsson 1985]
- Mg2+ (required); Lactiplantibacillus plantarum [Tittmann 2009]
- Mg2+ (required for activity); Aerococcus sp. [Akyilmaz 2008]
- Mg2+ (required for binding of FAD and thiamine diphosphate); Lactiplantibacillus plantarum [BRENDA reference 390430]
- Mn2+ (most effective); Lactiplantibacillus plantarum [Sedewitz 1984b]
- Mn2+ (required for binding of FAD and thiamine diphosphate); Lactiplantibacillus plantarum [BRENDA reference 390430]

Activators (+):
- not activating: phosphotidylcholine or phosphotidylglycerol; Lactobacillus delbrueckii [Cornacchione 2020]
- pyrodoxin, nicotinic acid, and riboflavin have no activating effects; Aerococcus sp. [Akyilmaz 2008]
- pyrodoxin, riboflavin and nicotinic acid do not play an activator role; Aerococcus sp. [Akyilmaz 2008]
- yeast extract, ammonium sulfate and composite phosphate are significant factors on PyOD production. Glycerol and peptone in the medium do not affect the PyOD production significantly; Aerococcus viridans [Zhao 2008]
- phosphatidylethanolamine (enzyme is specifically activated by phosphotidylethanolamine (16:0-18:1). The C-terminal sequence is important for activation); Lactobacillus delbrueckii [Cornacchione 2020]
- thiamine (0.0001 mM thiamine leads to 18.2% increase in activity); Aerococcus sp. [Akyilmaz 2008]
- thiamine (activates the enzyme. Can be used as an activator on the biosensor responses); Aerococcus sp. [Akyilmaz 2008]

Inhibitors (-):
- ADP; Lactiplantibacillus plantarum [Wille 2003]
- AMP; Lactiplantibacillus plantarum [Wille 2003]
- ATP; Lactiplantibacillus plantarum [Wille 2003]
- EDTA (11% inhibition at 10 mM); Lactiplantibacillus plantarum [Sedewitz 1984b]
- KCN (25% inhibition at 10 mM); Lactiplantibacillus plantarum [Sedewitz 1984b]
- NAD+; Lactiplantibacillus plantarum [Wille 2003]

Ki:
- 1.5 mM for ADP (pH 6.0, 25°C, mutant V265A); Lactiplantibacillus plantarum [Wille 2003]
- 1.5 mM for ATP (pH 6.0, 25°C, mutant V265A); Lactiplantibacillus plantarum [Wille 2003]
- 3 mM for AMP (pH 6.0, 25°C, mutant V265A); Lactiplantibacillus plantarum [Wille 2003]
- 6 mM for NAD+ (pH 6.0, 25°C, mutant V265A); Lactiplantibacillus plantarum [Wille 2003]

KM:
- 0.02 mM for 2,6-dichlorophenolindophenol (artificial electron acceptor); Lactiplantibacillus plantarum [BRENDA reference 390430]
- 0.07 mM for oxygen; Lactiplantibacillus plantarum [BRENDA reference 390430]
- 0.342 mM for pyruvate (pH 5.6, 25°C); Lactobacillus delbrueckii [Cornacchione 2020]
- 0.4 mM for pyruvate (electron acceptor: oxygen); Lactiplantibacillus plantarum [BRENDA reference 390430, Sedewitz 1984b]
- 0.52 mM for pyruvate (presence of phosphatidylethanolamine, pH 5.6, 25°C); Lactobacillus delbrueckii [Cornacchione 2020]
- 1.25 mM for arsenate (electron acceptor: oxygen); Lactiplantibacillus plantarum [Sedewitz 1984b]
- 1.25 mM for phosphate (presence of phosphatidylethanolamine, pH 5.6, 25°C); Lactobacillus delbrueckii [Cornacchione 2020]
- 1.6 mM for pyruvate (electron acceptor: 2,6-dichlorophenolindophenol); Lactiplantibacillus plantarum [BRENDA reference 390430]
- 2.3 mM for phosphate (electron acceptor: oxygen); Lactiplantibacillus plantarum [BRENDA reference 390430, Sedewitz 1984b]
- 4.5 mM for phosphate (electron acceptor: 2,6-dichlorophenolindophenol); Lactiplantibacillus plantarum [BRENDA reference 390430]
- 8 mM for phosphate (pH 5.6, 25°C); Lactobacillus delbrueckii [Cornacchione 2020]

kcat:
- 0.32 s-1 for pyruvate (in phosphate-free medium); Lactiplantibacillus plantarum [Tittmann 2005]
- 0.37 s-1 for pyruvate (pH 5.6, 25°C); Lactobacillus delbrueckii [Cornacchione 2020]
- 15.5 s-1 for pyruvate (pH 6.0, 25°C, mutant V265A); Lactiplantibacillus plantarum [Wille 2003]
- 16 s-1 for pyruvate (electron acceptor: O2); Lactiplantibacillus plantarum [Tittmann 2000]
- 17.9 s-1 for pyruvate (electron acceptor: 2,6-dichlorophenolindophenol); Lactiplantibacillus plantarum [BRENDA reference 390430]
- 26 s-1 for pyruvate (electron acceptor: 2,6-dichlorophenolindophenol); Lactiplantibacillus plantarum [Tittmann 2000]
- 35 s-1 for pyruvate (in phosphate buffer); Lactiplantibacillus plantarum [Tittmann 2005]
- 6.85 s-1 for pyruvate (presence of phosphatidylethanolamine, pH 5.6, 25°C); Lactobacillus delbrueckii [Cornacchione 2020]
- 9.6 s-1 for pyruvate (electron acceptor: O2); Lactiplantibacillus plantarum [BRENDA reference 390430]

Specific activity:
- 1.32 µmol/min/mg (pH 5.6, 25°C); Lactobacillus delbrueckii [Cornacchione 2020]

Function:
- malfunction (a truncated pyruvate oxidase mutant containing an in-frame fusion of TnphoA to the pyruvate oxidase gene is defective in H2O2 production); Streptococcus pneumoniae [Benisty 2010]
- malfunction (in an enzyme-deficient mutant of Lactobacillus johnsonii NCC 533, oxygen is not able to overcome acetate dependency nor does it relieve the CO2 dependency. The mutant has a lower growth rate, both aerobically and aerobically); Lactobacillus johnsonii [Hertzberger 2013]
- malfunction (inactivation of pox causes a dramatic reduction in H2O2 production from lactate); Streptococcus cristatus [Liu 2012]
- malfunction (mutants lacking the enzyme gene are defective in pneumolysin release); Streptococcus pneumoniae [Bryant 2016]
- metabolism (C1- and C2-compound production is largely depend on pyruvate oxidase activity); Lactobacillus johnsonii [Hertzberger 2013]
- metabolism (the enzyme contributes to H2O2 production); Streptococcus sanguinis [Sumioka 2017]
- physiological function (Lactobacillus delbrueckii displays strain-specific inhibition of Pseudomonas gingivalis growth in vitro. Purified, catalytically active, recombinant pyruvate oxidase is sufficient to inhibit P. gingivalis growth in vitro without the addition of cofactors); Lactobacillus delbrueckii [Cornacchione 2019]
- physiological function (Pox performs a synergistic action with lactate oxidases in converting lactate into H2O2); Streptococcus cristatus [Liu 2012]
- physiological function (enzyme expression of enhances pneumolysin-dependent cell death); Streptococcus pneumoniae [Bryant 2016]
- physiological function (enzyme-mediated H2O2 induces programmed cell death in Streptococcus sanguinis); Streptococcus sanguinis [Li 2016]
- physiological function (pyruvate oxidase expressed in Chlamydomonas reinhardtii increases oxygen consumption and has potential for improving photosynthetic hydrogen production in Chlamydomonas reinhardtii); Escherichia coli [Xu 2011]
- physiological function (pyruvate oxidase is involved in hydrogen peroxide production); Streptococcus sanguinis [Chen 2011]
- physiological function (the enzyme is required for capsule formation); Streptococcus pneumoniae [Echlin 2016]

Expression:
- down-regulated (the expression of spxB is decreased in the acetate kinase and SpxR (a regulator of spxB) mutants); Streptococcus sanguinis [Chen 2011]
- up-regulated (the expression of spxB is significantly increased in the thiamine pyrophosphokinase mutant); Streptococcus sanguinis [Chen 2011]

Source tissue:
- enzyme activity detectable even in the early exponential phase of growth and attains the highest levels in the early stationary phase; Streptococcus pneumoniae [Taniai 2008]
- cell culture; Lactiplantibacillus plantarum, Escherichia coli, Staphylococcus aureus [Sedewitz 1984b, Tittmann 2005, Wille 2005, Flores 2005, Patton 2005]
- cell culture (enhanced activity at aerobic growth conditions, reduced activity in the presence of glucose); Lactiplantibacillus plantarum [Sedewitz 1984a]
- cell culture (inducible by pyruvate and iodoacetate); Streptococcus sanguinis [Carlsson 1985]
- cell culture (mRNA expression in stationary phase); Escherichia coli [Dittrich 2005]
- cell culture (mRNA expression under aerobic conditions and glucose exhaustion); Lactiplantibacillus plantarum [Lorquet 2004]
- commercial preparation; Aerococcus sp., Aerococcus viridans [Malik 2019, Zhang 2019, Malik 2020]

Variants:
- SpxB-deficient mutant, shows drastically diminished H2O2 production; Streptococcus pneumoniae [Taniai 2008]
- a cidC pyruvate oxidase mutant exhibited decreased pyruvate oxidase activity and shows reduced cell lysis in stationary phase; Staphylococcus aureus [Patton 2005]
- enzyme deletion mutant, 20-25% decrease in acetate production during gr0wth on glucose as sole carbon source, 60-80% decrease in acetate production during growth on maltose, constitutive overproduction of enzyme, acetate becomes the only fermentation end product; Lactiplantibacillus plantarum [Lorquet 2004]
- no pyruvate oxidase activity detectable in a PoxB/PoxF double mutant; Lactiplantibacillus plantarum [Goffin 2006]
- poxB mutant, absence of pyruvate oxidase activity, which reduces glucose uptake rate, biomass yield, acetate production and cell growth rate, and increases O2 consumption and CO2 evolution. Glucokinase activity increases, whereas the flux through glycolysis is reduced due to down-regulation of other glycolytic enzymes such as 6-phosphofructosekinase and fructose bisphosphate aldolase. TCA cycle enzymes such as citrate synthase and malate dehydrogenase are repressed in the poxB mutant when cells are cultivated in LB medium. Activation of glucose-6-phosphate dehydrogenase and acetyl-CoA synthetase; Escherichia coli [Li 2007]
- P178S/S188N/A458V (stabilizes quaternary rather than tertiary structure); Lactiplantibacillus plantarum [Muller 1994]
- V265A (binds FAD more weakly); Lactiplantibacillus plantarum [Wille 2003]
- V265A (similar catalytic properties compared to the wild-type protein, but decreased affinity for FAD); Lactiplantibacillus plantarum [Wille 2005]

References:
[Muller 1993] Muller, Y.A.; Lindqvist, Y.; Furey, W.; Schulz, G.E.; Jordan, F.; Schneider, G. A thiamin diphosphate binding fold revealed by comparison of the crystal structures of transketolase, pyruvate oxidase and pyruvate decarboxylase (1993), Structure, 1, 95-103.
[Tittmann 2000] Tittmann, K.; Golbik, R.; Ghisla, S.; Hubner, G. Mechanism of elementary catalytic steps of pyruvate oxidase from Lactobacillus plantarum (2000), Biochemistry, 39, 10747-10754.
[BRENDA reference 390430] BRENDA reference 390430 
[Ikebukuro 1996] Ikebukuro, K.; Wakamura, H.; Karube, I. Phosphate sensing system using pyruvate oxidase and chemiluminescence detection (1996), Biosens. Bioelectron., 11, 959-965.
[Spellerberg 1996] Spellerberg, B.; Cundell, D.R.; Sandros, J.; Pearce, B.J.; Idänpään-Heikkilä, I.; Rosenow, C.; Masure, H.R. Pyruvate oxidase, as a determinant of virulence in Streptococcus pneumoniae (1996), Mol. Microbiol., 19, 803-813.
[Muller 1994] Muller, Y.A.; Schumacher, G.; Rudolph, R.; Schulz, G.E. The refined structures of a stabilized mutant and of wild-type pyruvate oxidase from Lactobacillus plantarum (1994), J. Mol. Biol., 237, 315-335.
[Carlsson 1985] Carlsson, J.; Kujala, U. Pyruvate oxidase activity dependent on thiamine pyrophosphate, flavin adenine dinucleotide and orthophosphate in Streptococcus sanguis (1985), FEMS Microbiol. Lett., 25, 53-56.
[Sedewitz 1984a] Sedewitz, B.; Schleifer, K.H.; Götz, F. Physiological role of pyruvate oxidase on the aerobic metabolism of Lactobacillus plantarum (1984), J. Bacteriol., 160, 462-465.
[Sedewitz 1984b] Sedewitz, B.; Schleifer, K.H.; Götz, F. Purification and biochemical characterization of pyruvate oxidase from Lactobacillus plantarum (1984), J. Bacteriol., 160, 273-278.
[Tomar 2003] Tomar, A.; Eiteman, M.A.; Altman, E. The effect of acetate pathway mutations on the production of pyruvate in Escherichia coli (2003), Appl. Microbiol. Biotechnol., 62, 76-82.
[Wille 2003] Wille, G.; Ritter, M.; Friedemann, R.; Mantele, W.; Hubner, G. Redox-triggered FTIR difference spectra of FAD in aqueous solution and bound to flavoproteins (2003), Biochemistry, 42, 14814-14821.
[Chang 2004] Chang, T.F.; Ruan, K.C. Exploration of pressure-induced dissociation of pyruvate oxidase (2004), Cell. Mol. Biol., 50, 323-328.
[Lorquet 2004] Lorquet, F.; Goffin, P.; Muscariello, L.; Baudry, J.B.; Ladero, V.; Sacco, M.; Kleerebezem, M.; Hols, P. Characterization and functional analysis of the poxB gene, which encodes pyruvate oxidase in Lactobacillus plantarum (2004), J. Bacteriol., 186, 3749-3759.
[Goffin 2006] Goffin, P.; Muscariello, L.; Lorquet, F.; Stukkens, A.; Prozzi, D.; Sacco, M.; Kleerebezem, M.; Hols, P. Involvement of pyruvate oxidase activity and acetate production in the survival of Lactobacillus plantarum during the stationary phase of aerobic growth (2006), Appl. Environ. Microbiol., 72, 7933-7940.
[Kwan 2005] Kwan, R.C.; Leung, H.F.; Hon, P.Y.; Barford, J.P.; Renneberg, R. A screen-printed biosensor using pyruvate oxidase for rapid determination of phosphate in synthetic wastewater (2005), Appl. Microbiol. Biotechnol., 66, 377-383.
[Tittmann 2005] Tittmann, K.; Wille, G.; Golbik, R.; Weidner, A.; Ghisla, S.; Huebner, G. Radical phosphate transfer mechanism for the thiamin diphosphate- and FAD-dependent pyruvate oxidase from Lactobacillus plantarum. Kinetic coupling of intercofactor electron transfer with phosphate transfer to acetyl-thiamin diphosphate via a transient FA (2005), Biochemistry, 44, 13291-13303.
[Wille 2005] Wille, G.; Ritter, M.; Weiss, M.S.; Koenig, S.; Maentele, W.; Huebner, G. The role of Val-265 for flavin adenine dinucleotide (FAD) binding in pyruvate oxidase: FTIR, kinetic, and crystallographic studies on the enzyme variant V265A (2005), Biochemistry, 44, 5086-5094.
[Dittrich 2005] Dittrich, C.R.; Bennett, G.N.; San, K.Y. Characterization of the acetate-producing pathways in Escherichia coli (2005), Biotechnol. Prog., 21, 1062-1067.
[Schreiner 2005] Schreiner, M.E.; Eikmanns, B.J. Pyruvate:quinone oxidoreductase from Corynebacterium glutamicum: purification and biochemical characterization (2005), J. Bacteriol., 187, 862-871.
[Flores 2005] Flores, N.; De Anda, R.; Flores, S.; Escalante, A.; Hernandez, G.; Martinez, A.; Ramirez, O.T.; Gosset, G.; Bolivar, F. Role of pyruvate oxidase in Escherichia coli strains lacking the phosphoenolpyruvate:carbohydrate phosphotransferase system (2005), J. Mol. Microbiol. Biotechnol., 8, 209-221.
[Patton 2005] Patton, T.G.; Rice, K.C.; Foster, M.K.; Bayles, K.W. The Staphylococcus aureus cidC gene encodes a pyruvate oxidase that affects acetate metabolism and cell death in stationary phase (2005), Mol. Microbiol., 56, 1664-1674.
[Juan 2007] Juan, E.C.; Hoque, M.M.; Hossain, M.T.; Yamamoto, T.; Imamura, S.; Suzuki, K.; Sekiguchi, T.; Takenaka, A. The structures of pyruvate oxidase from Aerococcus viridans with cofactors and with a reaction intermediate reveal the flexibility of the active-site tunnel for catalysis (2007), Acta Crystallogr. Sect. F, 63, 900-907.
[Weidner 2008] Weidner, A.; Neumann, P.; Wille, G.; Stubbs, M.T.; Tittmann, K. Crystallization and preliminary X-ray diffraction analysis of full-length and proteolytically activated pyruvate oxidase from Escherichia coli (2008), Acta Crystallogr. Sect. F, 64, 179-181.
[Akyilmaz 2008] Akyilmaz, E.; Yorganci, E. A novel biosensor based on activation effect of thiamine on the activity of pyruvate oxidase (2008), Biosens. Bioelectron., 23, 1874-1877.
[Taniai 2008] Taniai, H.; Iida, K.; Seki, M.; Saito, M.; Shiota, S.; Nakayama, H.; Yoshida, S. Concerted action of lactate oxidase and pyruvate oxidase in aerobic growth of Streptococcus pneumoniae: role of lactate as an energy source (2008), J. Bacteriol., 190, 3572-3579.
[Zhao 2008] Zhao, J.; Wang, Y.; Chu, J.; Zhang, S.; Zhuang, Y.; Yuan, Z. Statistical optimization of medium for the production of pyruvate oxidase by the recombinant Escherichia coli (2008), J. Ind. Microbiol. Biotechnol., 35, 257-262.
[Li 2007] Li, M.; Yao, S.; Shimizu, K. Effect of poxB gene knockout on metabolism in Escherichia coli based on growth characteristics and enzyme activities (2007), World J. Microbiol. Biotechnol., 23, 573-580.
[Gilbert 2009] Gilbert, L.; Jenkins, A.T.; Browning, S.; Hart, J.P. Development of an amperometric assay for phosphate ions in urine based on a chemically modified screen-printed carbon electrode (2009), Anal. Biochem., 393, 242-247.
[Benisty 2010] Benisty, R.; Cohen, A.Y.; Feldman, A.; Cohen, Z.; Porat, N. Endogenous H2O2 produced by Streptococcus pneumoniae controls FabF activity (2010), Biochim. Biophys. Acta, 1801, 1098-1104.
[Tittmann 2009] Tittmann, K. Reaction mechanisms of thiamin diphosphate enzymes: redox reactions (2009), FEBS J., 276, 2454-2468.
[Chen 2011] Chen, L.; Ge, X.; Dou, Y.; Wang, X.; Patel, J.R.; Xu, P. Identification of hydrogen peroxide production related genes in Streptococcus sanguinis and their functional relationship with pyruvate oxidase (2011), Microbiology, 157, 13-20.
[Zhu 2010] Zhu, A.; Romero, R.; Petty, H. A sensitive fluorimetric assay for pyruvate (2010), Anal. Biochem., 396, 146-151.
[Liu 2012] Liu, L.; Tong, H.; Dong, X. Function of the pyruvate oxidase-lactate oxidase cascade in interspecies competition between Streptococcus oligofermentans and Streptococcus mutans (2012), Appl. Environ. Microbiol., 78, 2120-2127.
[Schroeder-Tittmann 2013] Schroeder-Tittmann, K.; Meyer, D.; Arens, J.; Wechsler, C.; Tietzel, M.; Golbik, R.; Tittmann, K. Alternating sites reactivity is a common feature of thiamin diphosphate-dependent enzymes as evidenced by isothermal titration calorimetry studies of substrate binding (2013), Biochemistry, 52, 2505-2507.
[Xu 2011] Xu, F.; Ma, W.; Zhu, X. Introducing pyruvate oxidase into the chloroplast of Chlamydomonas reinhardtii increases oxygen consumption and promotes hydrogen production (2011), Int. J. Hydrogen Energy, 36, 10648-10654.
[Hertzberger 2013] Hertzberger, R.Y.; Pridmore, R.D.; Gysler, C.; Kleerebezem, M.; Teixeira de Mattos, M.J. Oxygen relieves the CO2 and acetate dependency of Lactobacillus johnsonii NCC 533 (2013), PLoS ONE, 8, e57235.
[Meyer 2012] Meyer, D.; Neumann, P.; Koers, E.; Sjuts, H.; Luedtke, S.; Sheldrick, G.M.; Ficner, R.; Tittmann, K. Unexpected tautomeric equilibria of the carbanion-enamine intermediate in pyruvate oxidase highlight unrecognized chemical versatility of thiamin (2012), Proc. Natl. Acad. Sci. USA, 109, 10867-10872.
[Bryant 2016] Bryant, J.C.; Dabbs, R.C.; Oswalt, K.L.; Brown, L.R.; Rosch, J.W.; Seo, K.S.; Donaldson, J.R.; McDaniel, L.S.; Thornton, J.A. Pyruvate oxidase of Streptococcus pneumoniae contributes to pneumolysin release (2016), BMC Microbiol., 16, 271.
[Chan 2017] Chan, D.; Barsan, M.; Korpan, Y.; Brett, C. L-lactate selective impedimetric bienzymatic biosensor based on lactate dehydrogenase and pyruvate oxidase (2017), Electrochim. Acta, 231, 209-215.
[Li 2016] Li, T.; Zhai, S.; Xu, M.; Shang, M.; Gao, Y.; Liu, G.; Wang, Q.; Zheng, L. SpxB-mediated H2O2 induces programmed cell death in Streptococcus sanguinis (2016), J. Basic Microbiol., 56, 741-752.
[Sumioka 2017] Sumioka, R.; Nakata, M.; Okahashi, N.; Li, Y.; Wada, S.; Yamaguchi, M.; Sumitomo, T.; Hayashi, M.; Kawabata, S. Streptococcus sanguinis induces neutrophil cell death by production of hydrogen peroxide (2017), PLoS ONE, 12, e0172223.
[Zhu 2014] Zhu, L.; Xu, Y.; Ferretti, J.J.; Kreth, J. Probing oral microbial functionality - expression of spxB in plaque samples (2014), PLoS ONE, 9, e86685.
[Echlin 2016] Echlin, H.; Frank, M.W.; Iverson, A.; Chang, T.C.; Johnson, M.D.; Rock, C.O.; Rosch, J.W. Pyruvate oxidase as a critical link between metabolism and capsule biosynthesis in Streptococcus pneumoniae (2016), PLoS Pathog., 12, e1005951.
[Cornacchione 2019] Cornacchione, L.P.; Klein, B.A.; Duncan, M.J.; Hu, L.T. Interspecies inhibition of Porphyromonas gingivalis by yogurt-derived Lactobacillus delbrueckii requires active pyruvate oxidase (2019), Appl. Environ. Microbiol., 85, e01271 .
[Cornacchione 2020] Cornacchione, L.P.; Hu, L.T. Hydrogen peroxide-producing pyruvate oxidase from Lactobacillus delbrueckii is catalytically activated by phosphotidylethanolamine (2020), BMC Microbiol., 20, 128 .
[Malik 2019] Malik, M.; Chaudhary, R.; Pundir, C.S. An improved enzyme nanoparticles based amperometric pyruvate biosensor for detection of pyruvate in serum (2019), Enzyme Microb. Technol., 123, 30-38 .
[Zhang 2019] Zhang, J.; Lu, J.; Su, E. Soluble recombinant pyruvate oxidase production in Escherichia coli can be enhanced and inclusion bodies minimized by avoiding pH stress (2019), J. Chem. Technol. Biotechnol., 94, 2661-2670 .
[Lu 2018] Lu, J.; Zhao, Y.; Zhang, J. High-level expression of Aerococcus viridans pyruvate oxidase in Escherichia coli by optimization of vectors and induction conditions (2018), Lett. Appl. Microbiol., 67, 262-269 .
[Liang 2018] Liang, J.; Zhao, J.; Wang, Z.; Wang, Y. Temperature gradient-based high-cell density fed-batch fermentation for the production of pyruvate oxidase by recombinant E. coli (2018), Prep. Biochem. Biotechnol., 48, 188-193 .
[Malik 2020] Malik, M.; Chaudhary, R.; Pundir, C. An amperometric pyruvate biosensor based on pyruvate oxidase nanoparticles immobilized onto pencil graphite electrode (2020), Process Biochem., 93, 12-20 .
[Lu 2019] Lu, J.; Zhang, J. Extracellular expression of Aerococcus viridans pyruvate oxidase in recombinant Escherichia coli through SecB co-expression (2019), RSC Adv., 9, 26291-26301 .